2-(2-amino-3-methoxyphenyl)-4H-1-benzopyran-4-one
Bothrops asper, Comparative Toxicogenomics Database, MeSH C093973

Effects on cell and tissue processes:
- 2-(2-amino-3-methoxyphenyl)-4H-1-benzopyran-4-one inhibits the reaction [[PLA2G2A protein results in increased prostaglandin secretion] which results in increased secretion of Dinoprostone], in Macrophages, Cells, Cultured (PMID 31811862)
